# relenopride
Type: synthetic organic

Targets:
- 5-HT2A receptor [HTR2A] (agonist; pKi 6.2; human; PMID 25316608)
- 5-HT2B receptor [HTR2B] (agonist; pKi 7.5; human; PMID 25316608)
- 5-HT4 receptor [HTR4] (agonist, partial agonist, selective; pKi 8.3; human; PMID 25316608)